unknown MIE leading to renal failure and mortality
Adverse outcome pathway 186, AOP-Wiki. Short name: unknown MIE renal failure

Events in order:
1. Molecular initiating event: Unknown, MIE [molecular level]
2. Key event: Occurrence, renal proximal tubular necrosis [tissue level]
3. Key event: Increase, Reactive oxygen species [cellular level]
4. Key event: Increased, blood potassium concentration [tissue level]
5. Key event: Increase, Oxidative Stress [molecular level]
6. Key event: Occurrence, cardiac arrhythmia [organ level]
7. Adverse outcome: Increased Mortality [population level]

Causal links:
- Unknown, MIE leads to Increase, Reactive oxygen species (adjacent)
- Occurrence, renal proximal tubular necrosis leads to Increased, blood potassium concentration (adjacent)
- Increase, Reactive oxygen species leads to Increase, Oxidative Stress (adjacent)
- Increased, blood potassium concentration leads to Occurrence, cardiac arrhythmia (adjacent)
- Occurrence, cardiac arrhythmia leads to Increased Mortality (adjacent)
- Increase, Oxidative Stress leads to Occurrence, renal proximal tubular necrosis (non-adjacent)

Prototypical stressors: Diclofenac sodium (CAS 15307-79-6)

Regulatory relevance (Increased Mortality):
Increased mortality is one of the most common regulatory assessment endpoints, along with reduced growth and reduced reproduction.